# rpsF-priB-rpsR-rplI

Organism: Escherichia coli K-12 MG1655
Source: RegulonDB 14.5
Location: 4425118-4426557, forward strand
Promoter sequences: the transcription start is the capital letter

Genes in order:
1. rpsF (b4200): 30S ribosomal subunit protein S6
2. priB (b4201): primosomal replication protein N
3. rpsR (b4202): 30S ribosomal subunit protein S18
4. rplI (b4203): 50S ribosomal subunit protein L9

Transcription units:
- rpsF, priB, rpsR, rplI, from promoter rpsFp (sigma70), start -93 from rpsF, sequence aggggagatttatttcggctctgcccttgagtttagcgaggcatacaagtactataacgcGtcatttttcagccgaccttt; activated by CRP-cyclic-AMP; repressed by S6:S18 ribosomal subunit complex, ppGpp. Unrated evidence, PMID 1646811.
